Activation of the cGAS-cGAMP-STING pathway mediates obesity-induced inflammation and metabolic disorders
The Role of Inflammation in Diabetic Retinopathy. John V. Forrester, et al. Front Immunol. 2020;11:583687. PMC7677305, F4

Activation of the cGAS-cGAMP-STING pathway mediates obesity-induced inflammation and metabolic disorders. Obesity reduces the expression levels of disulfide bond A oxidoreductase like protein (DsbA-L) in adipose tissue, leading to mitochondrial stress and subsequent mtDNA release into the cytosol. Aberrant localization of mtDNA in the cytosol activates the cGAS-cGAMPSTING pathway, leading to enhanced inflammatory gene expression and insulin resistance. Phosphorylated and activated TBK1 exerts a feedback inhibitory role by promoting STING ubiquitination and degradation or stimulating phosphorylation-dependent degradation of NF-kB–inducing kinase (NIK), thus attenuating cGAS-cGAMP STING–mediated inflammatory response [from Bai and Liu ()]. Figure created with Biorender.com.

Automatic matches of the figure's words to Homo sapiens gene names (unchecked): IRF3, CGAS, TBK1
